MNXR129851: reaction in the MetaNetX namespace

Reaction: Tyr-Gly (MNXM1371131) + H2O (WATER) = glycine (MNXM29) + L-tyrosine (MNXM76)
Mass and charge balanced.
EC numbers: 3.4.13

The same reaction in each source database:
- SABIO-RK 10584: H2O + Tyr-Gly = Glycine + Tyrosine
